Model showing how C1q utilizes a natural pathway to dampen inflammation
C1q and HMGB1 reciprocally regulate human macrophage polarization. Myoungsun Son, et al. Blood. 2016 Nov 3;128(18):2218-2228. PMC5095756, F7

Model showing how C1q utilizes a natural pathway to dampen inflammation. (A) DNA/RNA-associated HMGB1 is internalized and activates endosomal TLRs, leading to downstream activation of NFκB to induce proinflammatory macrophages. (B) In the presence of C1q without inflammation (basal levels of HMGB1), C1q and LAIR-1 signaling prevents proinflammatory cytokine production. (C) In inflammation with high levels of HMGB1, C1q mediates differentiation of anti-inflammatory macrophages by crosslinking RAGE and LAIR-1 in lipid rafts to facilitate SHP-1 binding to LAIR-1 via phosphorylated ITIMs. Activated SHP-1 may suppress directly or indirectly the pathways downstream of RAGE activation.

Candidate Homo sapiens genes, from OCR of the figure and alias matching: SCGB2A2, C1QB, HMGB1, PTPN6, IFNA1, C1QA, LAIR1, AGER, NFKB1
